References for The Mitochondrial EF Hand Ca2+ Uniporter Regulator (MICU) Family (TC 8.A.44)
============================================================

Alam, M.R., L.N. Groschner, W. Parichatikanond, L. Kuo, A.I. Bondarenko, R. Rost, M. Waldeck-Weiermair, R. Malli, and W.F. Graier. (2012). Mitochondrial Ca2+ uptake 1 (MICU1) and mitochondrial ca2+ uniporter (MCU) contribute to metabolism-secretion coupling in clonal pancreatic β-cells. J. Biol. Chem. 287: 34445-34454.
Baughman, J.M., F. Perocchi, H.S. Girgis, M. Plovanich, C.A. Belcher-Timme, Y. Sancak, X.R. Bao, L. Strittmatter, O. Goldberger, R.L. Bogorad, V. Koteliansky, and V.K. Mootha. (2011). Integrative genomics identifies MCU as an essential component of the mitochondrial calcium uniporter. Nature 476: 341-345.
Mallilankaraman, K., C. Cárdenas, P.J. Doonan, H.C. Chandramoorthy, K.M. Irrinki, T. Golenár, G. Csordás, P. Madireddi, J. Yang, M. Müller, R. Miller, J.E. Kolesar, J. Molgó, B. Kaufman, G. Hajnóczky, J.K. Foskett, and M. Madesh. (2012). MCUR1 is an essential component of mitochondrial Ca2+ uptake that regulates cellular metabolism. Nat. Cell Biol. 14: 1336-1343.
Mallilankaraman, K., P. Doonan, C. Cárdenas, H.C. Chandramoorthy, M. Müller, R. Miller, N.E. Hoffman, R.K. Gandhirajan, J. Molgó, M.J. Birnbaum, B.S. Rothberg, D.O. Mak, J.K. Foskett, and M. Madesh. (2012). MICU1 is an essential gatekeeper for MCU-mediated mitochondrial Ca2+ uptake that regulates cell survival. Cell 151: 630-644.
Perocchi, F., V.M. Gohil, H.S. Girgis, X.R. Bao, J.E. McCombs, A.E. Palmer, and V.K. Mootha. (2010). MICU1 encodes a mitochondrial EF hand protein required for Ca2+ uptake. Nature 467: 291-296.
Sancak, Y., A.L. Markhard, T. Kitami, E. Kovács-Bogdán, K.J. Kamer, N.D. Udeshi, S.A. Carr, D. Chaudhuri, D.E. Clapham, A.A. Li, S.E. Calvo, O. Goldberger, and V.K. Mootha. (2013). EMRE is an essential component of the mitochondrial calcium uniporter complex. Science 342: 1379-1382.
Yuan, Y., C. Cao, M. Wen, M. Li, Y. Dong, L. Wu, J. Wu, T. Cui, D. Li, J.J. Chou, and B. OuYang. (2020). Structural Characterization of the N-Terminal Domain of the Mitochondrial Calcium Uniporter. ACS Omega 5: 6452-6460.